# NR3C2-TRIM24 complex

Organism: Homo sapiens
Source: CORUM
Cell line: in vitro
Purification: gst pull down
Reference: PMID 11518808

The mineralocorticoid receptor (NR3C2; MR) splice variant analyzed in this article skips exon 5 and 6, lacks steroid-binding activity and acts as ligand-independent transactivator. Formation of the NR3C2-TRIM24 complex occurs in an aldosterone-independent manner.

Subunits (2):
- TRIM24 (tripartite motif containing 24): Transcription intermediary factor 1-alpha
- NR3C2 (nuclear receptor subfamily 3 group C member 2): Mineralocorticoid receptor

Synonyms: MR-TIF1A complex
Functions: nucleus; positive regulation of DNA-templated transcription; cellular response to mineralocorticoid stimulus
Drugs: Using luciferase reporter gene experiments in RCSV3 cells, it was shown that the non-FDA approved drug aldosterone did not influence the activity of the NR3C2-TRIM24 complex significantly (PMID: 11518808).
